iECB_1328: genome-scale metabolic model of Escherichia coli B str. REL606
A model in the BiGG Models knowledgebase.

The model has 2748 reactions, 1951 metabolites and 1328 genes. Metabolites by compartment: cytosol 1091, periplasm 475, extracellular space 385.

Subsystems (reactions, genes):
- Extracellular exchange: 384, 0
- Transport, Inner Membrane: 328, 243
- Transport, Outer Membrane Porin: 271, 7
- Glycerophospholipid Metabolism: 246, 24
- Cofactor and Prosthetic Group Biosynthesis: 228, 180
- Alternate Carbon Metabolism: 193, 169
- Nucleotide Salvage Pathway: 140, 77
- Cell Envelope Biosynthesis: 133, 52
- Inorganic Ion Transport and Metabolism: 117, 79
- Lipopolysaccharide Biosynthesis / Recycling: 56, 43
- Membrane Lipid Metabolism: 52, 15
- Transport, Outer Membrane: 47, 25
- Oxidative Phosphorylation: 47, 86
- Arginine and Proline Metabolism: 41, 40
- Murein Recycling: 38, 29
- Unassigned: 27, 34
- Purine and Pyrimidine Biosynthesis: 26, 22
- Tyrosine, Tryptophan, and Phenylalanine Metabolism: 23, 24
- tRNA Charging: 22, 23
- Glycolysis/Gluconeogenesis: 22, 32
- Threonine and Lysine Metabolism: 19, 19
- Transport Outer Membrane Porin: 18, 4
- Valine, Leucine, and Isoleucine Metabolism: 16, 15
- Murein Biosynthesis: 15, 10
- Transport: 15, 14
- Citric Acid Cycle: 14, 21
- Methionine Metabolism: 14, 13
- Glycine and Serine Metabolism: 14, 14
- Nitrogen Metabolism: 13, 16
- Cysteine Metabolism: 13, 24
- Pentose Phosphate Pathway: 12, 14
- Pyruvate Metabolism: 11, 28
- Alanine and Aspartate Metabolism: 10, 13
- Histidine Metabolism: 10, 9
- Methylglyoxal Metabolism: 9, 8
- Folate Metabolism: 9, 10
- 4 hydroxyphenylacetate catabolism: 9, 8
- Reactions with no subsystem: 9, 9
- Anaplerotic Reactions: 8, 10
- Aromatic Acid Breakdown: 8, 10
- Intracellular demand: 7, 0
- Glutamate Metabolism: 6, 10
- Transport Inner Membrane: 6, 3
- Lipopolysaccharide Biosynthesis,  Recycling: 6, 3
- Exchange: 5, 5
- Transport; Inner Membrane: 5, 1
- Biomass and maintenance functions: 4, 2
- Glyoxylate Metabolism: 4, 4
- Lysine Metabolism: 3, 3
- Alternate Carbon source: 3, 5
- penicillin breakdown: 2, 4
- Lipopolysaccharide Biosynthesis Recycling: 2, 6
- Alternate Carbon metabolism: 1, 2
- Translation: 1, 1
- Transport Outer Membrane: 1, 5
- Histidine metabolism: 1, 0
- Tyrosine metabolism: 1, 1
- Benzoate degradation: 1, 1
- Tryptophan metabolism: 1, 1
- purine metabolism: 1, 1

Biomass reaction E. coli biomass objective function (iJO1366) - WT - with 53.95 GAM estimate: 0.000223 10-Formyltetrahydrofolate [cytosol] + 0.000223 2-Demethylmenaquinol 8 [cytosol] + 2.5e-05 [2Fe-2S] iron-sulfur cluster [cytosol] + 0.000248 [4Fe-4S] iron-sulfur cluster [cytosol] + 0.000223 5-Methyltetrahydrofolate [cytosol] + 0.000279 Acetyl-CoA [cytosol] + 0.000223 Adenosylcobalamin [cytosol] + 0.499149 L-Alanine [cytosol] + 0.000223 S-Adenosyl-L-methionine [cytosol] + 0.28742 L-Arginine [cytosol] + 0.234232 L-Asparagine [cytosol] + 0.234232 L-Aspartate [cytosol] + 54.12 ATP [cytosol] + 0.000116 Bis-molybdopterin guanine dinucleotide [cytosol] + 2e-06 Biotin [cytosol] + 0.004952 Calcium [cytosol] + 0.000223 Chorismate [cytosol] + 0.004952 Chloride [cytosol] + 0.002944 Cardiolipin (tetrahexadecanoyl, n-C16:0) [periplasm] + 0.00229 Cardiolipin (tetrahexadec-9-enoyl, n-C16:1) [periplasm] + 0.00118 Cardiolipin (tetraoctadec-11-enoyl, n-C18:1) [periplasm] + 0.000168 Coenzyme A [cytosol] + 2.4e-05 Co2+ [cytosol] + 0.008151 Core oligosaccharide lipid A [extracellular space] + 0.129799 CTP [cytosol] + 0.000674 Copper [cytosol] + 0.088988 L-Cysteine [cytosol] + 0.024805 DATP [cytosol] + 0.025612 DCTP [cytosol] + 0.025612 DGTP [cytosol] + 0.024805 DTTP [cytosol] + 0.000223 Enterochelin [cytosol] + 0.000223 Flavin adenine dinucleotide oxidized [cytosol] + 0.006388 Fe2+ [cytosol] + 0.007428 Iron (Fe3+) [cytosol] + 0.255712 L-Glutamine [cytosol] + 0.255712 L-Glutamate [cytosol] + 0.595297 Glycine [cytosol] + 0.154187 Glycogen [cytosol] + 0.000223 Reduced glutathione [cytosol] + 0.209121 GTP [cytosol] + 48.7529 H2O [cytosol] + 0.000223 Heme O [cytosol] + 0.092056 L-Histidine [cytosol] + 0.282306 L-Isoleucine [cytosol] + 0.18569 Potassium [cytosol] + 0.437778 L-Leucine [cytosol] + 3e-06 Lipoate (protein bound) [cytosol] + 0.333448 L-Lysine [cytosol] + 3.1e-05 Malonyl CoA [cytosol] + 0.149336 L-Methionine [cytosol] + 0.008253 Magnesium [cytosol] + 0.000223 5,10-Methylenetetrahydrofolate [cytosol] + 0.000658 Manganese [cytosol] + 7e-06 Molybdate [cytosol] + 7e-06 Molybdopterin cytosine dinucleotide [cytosol] + 7e-06 Molybdopterin guanine dinucleotide [cytosol] + 0.000223 Menaquinol 8 [cytosol] + 0.001345 Two linked disacharide tripeptide murein units (uncrosslinked, middle of chain) [periplasm] + 0.000605 Two disacharide linked murein units, tripeptide crosslinked tetrapeptide (A2pm->D-ala) (middle of chain) [periplasm] + 0.005381 Two linked disacharide tetrapeptide murein units (uncrosslinked, middle of chain) [periplasm] + 0.005448 Two disacharide linked murein units, tetrapeptide corsslinked tetrapeptide (A2pm->D-ala) (middle of chain) [periplasm] + 0.000673 Three disacharide linked murein units (tetrapeptide crosslinked tetrapeptide (A2pm->D-ala) & tetrapeptide corsslinked tetrapeptide (A2pm->D-ala)) (middle of chain) [periplasm] + 0.001787 Nicotinamide adenine dinucleotide [cytosol] + 4.5e-05 Nicotinamide adenine dinucleotide - reduced [cytosol] + 0.000112 Nicotinamide adenine dinucleotide phosphate [cytosol] + 0.000335 Nicotinamide adenine dinucleotide phosphate - reduced [cytosol] + 0.012379 Ammonium [cytosol] + 0.000307 Nickel [cytosol] + 0.012366 Phosphatidylethanolamine (dihexadecanoyl, n-C16:0) [cytosol] + 0.031798 Phosphatidylethanolamine (dihexadecanoyl, n-C16:0) [periplasm] + 0.009618 Phosphatidylethanolamine (dihexadec-9enoyl, n-C16:1) [cytosol] + 0.024732 Phosphatidylethanolamine (dihexadec-9enoyl, n-C16:1) [periplasm] + 0.004957 Phosphatidylethanolamine (dioctadec-11-enoyl, n-C18:1) [cytosol] + 0.012747 Phosphatidylethanolamine (dioctadec-11-enoyl, n-C18:1) [periplasm] + 0.005707 Phosphatidylglycerol (dihexadecanoyl, n-C16:0) [cytosol] + 0.004892 Phosphatidylglycerol (dihexadecanoyl, n-C16:0) [periplasm] + 0.004439 Phosphatidylglycerol (dihexadec-9-enoyl, n-C16:1) [cytosol] + 0.003805 Phosphatidylglycerol (dihexadec-9-enoyl, n-C16:1) [periplasm] + 0.002288 Phosphatidylglycerol (dioctadec-11-enoyl, n-C18:1) [cytosol] + 0.001961 Phosphatidylglycerol (dioctadec-11-enoyl, n-C18:1) [periplasm] + 0.180021 L-Phenylalanine [cytosol] + 0.000223 Protoheme [cytosol] + 0.214798 L-Proline [cytosol] + 0.03327 Putrescine [cytosol] + 0.000223 Pyridoxal 5'-phosphate [cytosol] + 0.000223 Ubiquinol-8 [cytosol] + 0.000223 Riboflavin [cytosol] + 0.209684 L-Serine [cytosol] + 0.000223 Siroheme [cytosol] + 0.004126 Sulfate [cytosol] + 0.006744 Spermidine [cytosol] + 9.8e-05 Succinyl-CoA [cytosol] + 0.000223 5,6,7,8-Tetrahydrofolate [cytosol] + 0.000223 Thiamine diphosphate [cytosol] + 0.246506 L-Threonine [cytosol] + 0.055234 L-Tryptophan [cytosol] + 0.133993 L-Tyrosine [cytosol] + 5.5e-05 Undecaprenyl diphosphate [cytosol] + 0.140101 UTP [cytosol] + 0.411184 L-Valine [cytosol] + 0.000324 Zinc [cytosol] => 53.95 ADP [cytosol] + 53.95 H+ [cytosol] + 53.9459 Phosphate [cytosol] + 0.749831 Diphosphate [cytosol]

Biomass reaction E. coli biomass objective function (iJO1366) - core - with 53.95 GAM estimate: 0.000223 10-Formyltetrahydrofolate [cytosol] + 2.6e-05 [2Fe-2S] iron-sulfur cluster [cytosol] + 0.000223 2-Octaprenyl-6-hydroxyphenol [cytosol] + 0.00026 [4Fe-4S] iron-sulfur cluster [cytosol] + 0.513689 L-Alanine [cytosol] + 0.000223 S-Adenosyl-L-methionine [cytosol] + 0.295792 L-Arginine [cytosol] + 0.241055 L-Asparagine [cytosol] + 0.241055 L-Aspartate [cytosol] + 54.1248 ATP [cytosol] + 0.000122 Bis-molybdopterin guanine dinucleotide [cytosol] + 2e-06 Biotin [cytosol] + 0.005205 Calcium [cytosol] + 0.005205 Chloride [cytosol] + 0.000576 Coenzyme A [cytosol] + 2.5e-05 Co2+ [cytosol] + 0.133508 CTP [cytosol] + 0.000709 Copper [cytosol] + 0.09158 L-Cysteine [cytosol] + 0.026166 DATP [cytosol] + 0.027017 DCTP [cytosol] + 0.027017 DGTP [cytosol] + 0.026166 DTTP [cytosol] + 0.000223 Flavin adenine dinucleotide oxidized [cytosol] + 0.006715 Fe2+ [cytosol] + 0.007808 Iron (Fe3+) [cytosol] + 0.26316 L-Glutamine [cytosol] + 0.26316 L-Glutamate [cytosol] + 0.612638 Glycine [cytosol] + 0.215096 GTP [cytosol] + 48.6015 H2O [cytosol] + 0.094738 L-Histidine [cytosol] + 0.290529 L-Isoleucine [cytosol] + 0.195193 Potassium [cytosol] + 0.019456 KDO(2)-lipid IV(A) [extracellular space] + 0.450531 L-Leucine [cytosol] + 0.343161 L-Lysine [cytosol] + 0.153686 L-Methionine [cytosol] + 0.008675 Magnesium [cytosol] + 0.000223 5,10-Methylenetetrahydrofolate [cytosol] + 0.000691 Manganese [cytosol] + 7e-06 Molybdate [cytosol] + 0.013894 Two disacharide linked murein units, pentapeptide crosslinked tetrapeptide (A2pm->D-ala) (middle of chain) [periplasm] + 0.001831 Nicotinamide adenine dinucleotide [cytosol] + 0.000447 Nicotinamide adenine dinucleotide phosphate [cytosol] + 0.013013 Ammonium [cytosol] + 0.000323 Nickel [cytosol] + 0.017868 Phosphatidylethanolamine (dihexadecanoyl, n-C16:0) [cytosol] + 0.045946 Phosphatidylethanolamine (dihexadecanoyl, n-C16:0) [periplasm] + 0.054154 Phosphatidylethanolamine (dihexadec-9enoyl, n-C16:1) [cytosol] + 0.02106 Phosphatidylethanolamine (dihexadec-9enoyl, n-C16:1) [periplasm] + 0.185265 L-Phenylalanine [cytosol] + 0.000223 Protoheme [cytosol] + 0.221055 L-Proline [cytosol] + 0.000223 Pyridoxal 5'-phosphate [cytosol] + 0.000223 Riboflavin [cytosol] + 0.215792 L-Serine [cytosol] + 0.000223 Siroheme [cytosol] + 0.004338 Sulfate [cytosol] + 0.000223 5,6,7,8-Tetrahydrofolate [cytosol] + 0.000223 Thiamine diphosphate [cytosol] + 0.253687 L-Threonine [cytosol] + 0.056843 L-Tryptophan [cytosol] + 0.137896 L-Tyrosine [cytosol] + 5.5e-05 Undecaprenyl diphosphate [cytosol] + 0.144104 UTP [cytosol] + 0.423162 L-Valine [cytosol] + 0.000341 Zinc [cytosol] => 53.95 ADP [cytosol] + 53.95 H+ [cytosol] + 53.9457 Phosphate [cytosol] + 0.773903 Diphosphate [cytosol]